Pathway: UDP-N-acetyl-alpha-D-glucosamine biosynthesis
Organism: Methylobacillus flagellatus (strain ATCC 51484 / DSM 6875 / VKM B-1610 / KT)

Class: Nucleotide-sugar biosynthesis

Sub-pathway: N-acetyl-alpha-D-glucosamine 1-phosphate from alpha-D-glucosamine 6-phosphate (route II)
Step 2 of 2: Bifunctional protein GlmU, gene glmU (Mfla_2742), UniProt Q1GXN2, EC 2.7.7.23, 2.3.1.157
  alpha-D-glucosamine 1-phosphate + acetyl-CoA = N-acetyl-alpha-D-glucosamine 1-phosphate + CoA + H(+) [RHEA:13725]
  N-acetyl-alpha-D-glucosamine 1-phosphate + UTP + H(+) = UDP-N-acetyl-alpha-D-glucosamine + diphosphate [RHEA:13509]
  Cofactors: Mg(2+)
  Location: Cytoplasm
  Evidence for the pathway: by sequence model

Sub-pathway: UDP-N-acetyl-alpha-D-glucosamine from N-acetyl-alpha-D-glucosamine 1-phosphate
Step 1 of 1: Bifunctional protein GlmU, gene glmU (Mfla_2742), UniProt Q1GXN2, EC 2.7.7.23, 2.3.1.157
  alpha-D-glucosamine 1-phosphate + acetyl-CoA = N-acetyl-alpha-D-glucosamine 1-phosphate + CoA + H(+) [RHEA:13725]
  N-acetyl-alpha-D-glucosamine 1-phosphate + UTP + H(+) = UDP-N-acetyl-alpha-D-glucosamine + diphosphate [RHEA:13509]
  Cofactors: Mg(2+)
  Location: Cytoplasm
  Function: Catalyzes the last two sequential reactions in the de novo biosynthetic pathway for UDP-N-acetylglucosamine (UDP-GlcNAc). The C-terminal domain catalyzes the transfer of acetyl group from acetyl coenzyme A to glucosamine-1-phosphate (GlcN-1-P) to produce N-acetylglucosamine-1-phosphate (GlcNAc-1-P), which is converted into UDP-GlcNAc by the transfer of uridine 5-monophosphate (from uridine 5-triphosphate), a reaction catalyzed by the N-terminal domain.
  Evidence for the pathway: by sequence model
